Organism: Homo sapiens

Regulation collected from pathway and interaction resources:
1. AR (Androgen receptor) regulates transcription of [this gene product] [HTRIdb; PMID 20610535]

Intercellular roles and location: intracellular

Target: ANKRD35
Identifier: Q8N283
Protein name: Ankyrin repeat domain-containing protein 35